Organism: Homo sapiens
Source: OmniPath curated transcription factor targets

Targets, with the resources that list them (5):
- TSHB (thyroid stimulating hormone subunit beta): CollecTRI, DoRothEA, ExTRI, Pavlidis2021, TRRUST; PMID 17446187, 22535646
- POU1F1 (POU class 1 homeobox 1): CollecTRI, DoRothEA, ExTRI, TRRUST; PMID 22535646
- PRL (prolactin): CollecTRI, DoRothEA, TRRUST; PMID 22535646
- CDKN2A (cyclin dependent kinase inhibitor 2A): CollecTRI, DoRothEA, HTRI, HTRIdb; PMID 19340300
- CGA (glycoprotein hormones, alpha polypeptide): CollecTRI, GOA, Pavlidis2021, SIGNOR; PMID 18565323, 7513049

Transcription factor: LHX2 (LIM homeobox 2)
